Organism: Mus musculus

Receptors in cell-cell communication lists:
- Csf1r (Macrophage colony-stimulating factor 1 receptor): listed by Baccin 2020, Cain 2020, CellTalkDB, Ding 2016, LIANA mouse consensus, NicheNet v1, OmniPath ligrecextra, Skelly 2018; Cytokine; secreted ligand; curators' verdict: not expressed; PMID 31173370
- Csf2ra (Granulocyte-macrophage colony-stimulating factor receptor subunit alpha): listed by Baccin 2020, Cain 2020, CellTalkDB, ConnectomeDB2025, Ding 2016, NicheNet v1, OmniPath ligrecextra, Yuzwa 2016; inferred from the human pair; stimulation; Cytokine; secreted ligand; curators' verdict: not expressed; PMID 30962162, 10572088, 1702217, 2828352, 8910448, 9211889, 2555171, 2645577, 26192618, 12393492, 27396825, 23046136, 18551128, 11777960, 19833085, 22869907, 12811837, 7957082, 14610620, 20805416, 9187659, 20406969, 24091328, 21765015, 11015446, 18692472, 11306493, 22323450, 10753826, 27216177, 23331499, 11867689, 24030977
- Csf3r (Granulocyte colony-stimulating factor receptor): listed by Baccin 2020, Cain 2020, CellTalkDB, LIANA mouse consensus, NicheNet v1, OmniPath ligrecextra, Skelly 2018, Yuzwa 2016; stimulation; Cytokine; secreted ligand; curators' verdict: not expressed; PMID 18393854, 11091218, 11468284, 16492764, 9187659, 7691413, 23331499, 16720384
- Sdc2 (Syndecan-2): listed by Baccin 2020, Cain 2020, CellTalkDB, ConnectomeDB2025, LIANA mouse consensus, NicheNet v1, OmniPath ligrecextra, Skelly 2018; inferred from the human pair; predicted; Cytokine; secreted ligand; curators' verdict: not expressed; PMID 10734053
- Csf2rb (Cytokine receptor common subunit beta): listed by Cain 2020, CellTalkDB, ConnectomeDB2025, Ding 2016, NicheNet v1, OmniPath ligrecextra, Yuzwa 2016; inferred from the human pair; stimulation; PMID 2828352, 10572088, 7957082, 8278375, 18692472, 27396825, 1702217, 2645577, 10753826
- Il3ra (Interleukin-3 receptor subunit alpha): listed by Baccin 2020, Cain 2020, LIANA mouse consensus, NicheNet v1, OmniPath ligrecextra, Skelly 2018, Yuzwa 2016; predicted; Cytokine; secreted ligand; curators' verdict: not expressed; PMID 7957082
- Itga9 (Integrin alpha-9): listed by Cain 2020, LIANA mouse consensus, OmniPath ligrecextra, Skelly 2018; PMID 32196115
- Itgb1 (Integrin beta-1): listed by Cain 2020, LIANA mouse consensus, OmniPath ligrecextra, Skelly 2018; PMID 32196115
- Csf2ra+Csf2rb: listed by CellChatDB v2, LIANA mouse consensus; IL4 signalling; secreted signaling; KEGG: mmu04060
- Csf2rb2 (Interleukin-3 receptor class 2 subunit beta): listed by Baccin 2020, OmniPath ligrecextra; stimulation; Cytokine; secreted ligand; curators' verdict: not expressed; PMID 8278375, 2828352, 18692472, 27396825, 7957082, 1702217, 10572088, 2645577, 10753826
- Il5ra (Interleukin-5 receptor subunit alpha): listed by NicheNet v1; predicted
- Pik3cb (Phosphatidylinositol 4,5-bisphosphate 3-kinase catalytic subunit beta isoform): listed by NicheNet v1; predicted
- Ptpn6 (Tyrosine-protein phosphatase non-receptor type 6): listed by NicheNet v1; predicted

Ligand: Csf2
Protein name: Granulocyte-macrophage colony-stimulating factor